abcc4 (ZFIN:ZDB-GENE-030616-511)
Organism: Danio rerio
Type: Gene Ontology causal activity model

Annotated activities:
- abcc4 has efflux transmembrane transporter activity [PMID 25478949]
- abcc4 acts causally upstream of or within detoxification [PMID 25478949]
- abcc4 acts causally upstream of or within regulation of cilium assembly [PMID 25173977]
Other statements:
- abcc4 (located in plasma membrane) [PMID 23766510]